Curated chemical-gene interactions, Comparative Toxicogenomics Database
Organism: Homo sapiens

The compound results in decreased expression of mRNA:
- NR4A3 (PMID 16005304)

The compound results in decreased activity of protein:
- RHOA (PMID 24587105)

Interactions in context:
- the compound inhibits the reaction [Oxygen results in increased expression of ACTA2 mRNA] (PMID 23517783)
- the compound inhibits the reaction [Oxygen results in increased expression of ACTA2 protein] (PMID 23517783)
- the compound inhibits the reaction [TGFB1 results in increased expression of ACTA2 mRNA] (PMID 15677772)
- the compound inhibits the reaction [TGFB1 results in increased expression of ACTA2 protein] (PMID 15677772)
- the compound inhibits the reaction [ARHGEF17 protein results in increased activity of RHOA protein] (PMID 23195829)
- the compound inhibits the reaction [ARHGEF17 protein results in increased activity of RHOB protein] (PMID 23195829)
- the compound inhibits the reaction [ARHGEF17 protein results in increased activity of RHOC protein] (PMID 23195829)
- the compound inhibits the reaction [TGFB1 results in increased expression of CCN2 mRNA] (PMID 15298857)
- the compound inhibits the reaction [TGFB1 results in increased expression of CCN2 protein] (PMID 15298857)
- the compound inhibits the reaction [Oxygen results in increased expression of COL1A1 mRNA] (PMID 21439370, 23517783)
- the compound inhibits the reaction [Oxygen results in increased expression of COL1A2 mRNA] (PMID 21439370, 23517783)
- the compound inhibits the reaction [Oxygen affects the localization of MRTFA protein] (PMID 23517783)
- the compound inhibits the reaction [[Dinoprostone co-treated with PTGER1 protein] results in increased phosphorylation of NFKBIA protein] (PMID 22188298)
- the compound inhibits the reaction [[Dinoprostone co-treated with PTGER1 protein] results in increased expression of NR4A2 protein] (PMID 22188298)

Effects on cell and tissue processes:
- the compound inhibits the reaction [Oxygen results in increased actin filament organization], in Lung, Cell Line (PMID 23517783)
- the compound results in increased apoptotic process, in Umbilical Veins, Endothelial Cells, Cells, Cultured (PMID 11839765)
- the compound inhibits the reaction [Oxygen results in increased collagen biosynthetic process], in Lung, Cell Line (PMID 23517783)
- the compound inhibits the reaction [Oxygen results in increased collagen biosynthetic process], in Lung, Cells, Cultured (PMID 23517783)
- the compound inhibits the reaction [CXCL8 protein results in increased positive regulation of NF-kappaB transcription factor activity], in Jurkat Cells (PMID 22387535)

Compound: exoenzyme C3, Clostridium botulinum (MeSH C063007)
